Kinetic measurements of one enzymatic reaction
Homo sapiens: phosphoacetylglucosamine mutase (EC 5.4.2.3), PGM3 (O95394). Source: Functional cloning and mutational analysis of the human cDNA for phosphoacetylglucosamine mutase: identification of the amino acid residues essential for the catalysis (PMID 11004509).
  forward direction; recombinant; pH 8.3, 30 °C; concentration(N-Acetylglucosamine 6-phosphate) 1.6e-05 to 0.002 M, kcat 1.791 s^-1, Km(N-Acetylglucosamine 6-phosphate) 4.632e-05 M, kcat/Km(N-Acetylglucosamine 6-phosphate) 3.867e+04 M^-1 s^-1
  forward direction

Reaction: N-Acetylglucosamine 6-phosphate <-> N-Acetylglucosamine 1-phosphate (SABIO-RK)